Purine and pyrimidine metabolism in Ligilactobacillus salivarius DSM 20555 = ATCC 11741
Subsystem of Koduru2022 - Lactobacillus salivarius ATCC 11741 (BioModels MODEL2210190008), a genome-scale metabolic model of Ligilactobacillus salivarius DSM 20555 = ATCC 11741. It holds 134 reactions and 70 genes.

reaction | equation | compartment | EC | gene rule | PMID
ADK1: adenylate kinase | AMP + ATP → 2 ADP | cytoplasm | 2.7.4.3 | COBRAProtein38 | -
ADK2: adenylate kinase (Inorganic triphosphate) | AMP + Inorganic triphosphate ⇌ ADP + Diphosphate | cytoplasm | 2.7.4.3 | COBRAProtein38 | -
CBPS: carbamoyl-phosphate synthase (glutamine-hydrolysing) | 2 ATP + L-Glutamine + H2O + Bicarbonate → 2 ADP + Carbamoyl phosphate + L-Glutamate + 2 H+ + Phosphate | cytoplasm | 6.3.5.5 | COBRAProtein96 and COBRAProtein97 and COBRAProtein98 and COBRAProtein99 | -
CSND: Cytosine deaminase | Cytosine + H2O + H+ → Ammonium + Uracil | cytoplasm | 3.5.4.1 | COBRAProtein33 | -
DURIPP: purine-nucleoside phosphatase (deoxyuridine) | Deoxyuridine + Phosphate ⇌ 2-Deoxy-D-ribose 1-phosphate + Uracil | cytoplasm | 2.4.2.1 | COBRAProtein167 | -
PUNP2: purine-nucleoside phosphorylase (Deoxyadenosine) | Deoxyadenosine + Phosphate ⇌ 2-Deoxy-D-ribose 1-phosphate + Adenine | cytoplasm | 2.4.2.1 | COBRAProtein167 | -
PUNP4: purine-nucleoside phosphorylase (Deoxyguanosine) | Deoxyguanosine + Phosphate ⇌ 2-Deoxy-D-ribose 1-phosphate + Guanine | cytoplasm | 2.4.2.1 | COBRAProtein167 | -
PUNP6: purine-nucleoside phosphorylase (Deoxyinosine) | Deoxyinosine + Phosphate ⇌ 2-Deoxy-D-ribose 1-phosphate + Hypoxanthine | cytoplasm | 2.4.2.1 | COBRAProtein167 | -
HXPRT: hypoxanthine phosphoribosyltransferase (Hypoxanthine) | Hypoxanthine + 5-Phospho-alpha-D-ribose 1-diphosphate → IMP + Diphosphate | cytoplasm | 2.4.2.8 | COBRAProtein266 | -
ADSS: adenylosuccinate synthetase | L-Aspartate + GTP + IMP → N6-(1,2-Dicarboxyethyl)-AMP + GDP + 2 H+ + Phosphate | cytoplasm | 6.3.4.4 | COBRAProtein44 | -
ADSL1: adenylosuccinate lyase | N6-(1,2-Dicarboxyethyl)-AMP → AMP + Fumarate | cytoplasm | 4.3.2.2 | COBRAProtein43 | -
DHORFOR_S: (S)-dihydroorotate:fumarate oxidoreductase | (S)-Dihydroorotate + Fumarate → Orotate + Succinate | cytoplasm | 1.3.98.1 | COBRAProtein156 | - Closed in the default model.
DHORD6: dihydoorotic acid dehydrogenase (NAD) | (S)-Dihydroorotate + NAD+ ⇌ H+ + NADH + Orotate | cytoplasm | 1.3.1.14 | COBRAProtein156 | -
ORPT: orotate phosphoribosyltransferase | Orotidine 5'-phosphate + Diphosphate ⇌ Orotate + 5-Phospho-alpha-D-ribose 1-diphosphate | cytoplasm | 2.4.2.10 | COBRAProtein347 | -
ADPT: adenine phosphoribosyltransferase | Adenine + 5-Phospho-alpha-D-ribose 1-diphosphate → AMP + Diphosphate | cytoplasm | 2.4.2.7 | COBRAProtein42 | -
GLUPRT: glutamine phosphoribosyldiphosphate amidotransferase | L-Glutamine + H2O + 5-Phospho-alpha-D-ribose 1-diphosphate → L-Glutamate + Diphosphate + 5-Phospho-beta-D-ribosylamine | cytoplasm | 2.4.2.14 | COBRAProtein248 | -
PRAGS: phosphoribosylglycinamide synthetase | ATP + Glycine + 5-Phospho-beta-D-ribosylamine → ADP + N1-(5-Phospho-D-ribosyl)glycinamide + H+ + Phosphate | cytoplasm | 6.3.4.13 | COBRAProtein395 | -
GUAPRT: guanine phosphoribosyltransferase | Guanine + 5-Phospho-alpha-D-ribose 1-diphosphate → GMP + Diphosphate | cytoplasm | 2.4.2.8 | COBRAProtein266 | -
GK1: guanylate kinase (GMP:ATP) | ATP + GMP ⇌ ADP + GDP | cytoplasm | 2.7.4.8 | COBRAProtein223 | -
GK2: guanylate kinase (GMP:dATP) | dATP + GMP ⇌ dADP + GDP | cytoplasm | 2.7.4.8 | COBRAProtein223 | -
DADK: deoxyadenylate kinase | ATP + dAMP ⇌ ADP + dADP | cytoplasm | 2.7.4.11 | COBRAProtein38 | -
NDPK8: nucleoside-diphosphate kinase (ATP:dADP) | ATP + dADP ⇌ ADP + dATP | cytoplasm | 2.7.4.6 | COBRAProtein334 | -
NTPP5: Nucleoside triphosphate pyrophosphorylase (datp) | dATP + H2O → dAMP + H+ + Diphosphate | cytoplasm | 3.6.1.19 | COBRAProtein345 | -
NTD6: 2'-Deoxyadenosine 5'-monophosphate phosphohydrolase | dAMP + H2O → Deoxyadenosine + Phosphate | cytoplasm | 3.1.3.5 | COBRAProtein541 | -
DADNK: deoxyadenosine kinase | ATP + Deoxyadenosine → ADP + dAMP + H+ | cytoplasm | 2.7.1.76 | COBRAProtein130 or COBRAProtein129 | -
URIK5: dATP uridine 5 phosphotransferase | dATP + Uridine ⇌ dADP + H+ + UMP | cytoplasm | 2.7.1.48 | COBRAProtein127 | -
CYTDK4: dATP cytidine 5 phosphotransferase | Cytidine + dATP ⇌ CMP + dADP + H+ | cytoplasm | 2.7.1.48 | COBRAProtein127 | -
URIDK1: uridylate kinase (UMP) | ATP + UMP → ADP + UDP | cytoplasm | 2.7.4.9 | COBRAProtein487 | -
URIK6: dTTP uridine 5 phosphotransferase | dTTP + Uridine ⇌ dTDP + H+ + UMP | cytoplasm | 2.7.1.48 | COBRAProtein127 | -
DTMPK: dTMP kinase | ATP + dTMP ⇌ ADP + dTDP | cytoplasm | 2.7.4.9 | COBRAProtein165 | -
NDPK4: nucleoside-diphosphate kinase (ATP:dTDP) | ATP + dTDP ⇌ ADP + dTTP | cytoplasm | 2.7.4.6 | COBRAProtein334 | -
NTPP7: Nucleoside triphosphate pyrophosphorylase (dttp) | dTTP + H2O → dTMP + H+ + Diphosphate | cytoplasm | 3.6.1.19 | COBRAProtein345 | -
NTD5: 5'-nucleotidase (dTMP) | dTMP + H2O → Phosphate + Thymidine | cytoplasm | 3.1.3.5 | COBRAProtein541 | -
TMDK1: thymidine kinase (ATP:thymidine) | ATP + Thymidine → ADP + dTMP + H+ | cytoplasm | 2.7.1.21 | COBRAProtein166 | -
TMDK2: thymidine kinase (GTP:Thymidine) | GTP + Thymidine → dTMP + GDP + H+ | cytoplasm | 2.7.1.21 | COBRAProtein166 | -
CYTDK6: dTTP cytidine 5 phosphotransferase | Cytidine + dTTP ⇌ CMP + dTDP + H+ | cytoplasm | 2.7.1.48 | COBRAProtein127 | -
URIK4: UTP uridine 5 phosphotransferase | Uridine + UTP ⇌ H+ + UDP + UMP | cytoplasm | 2.7.1.48 | COBRAProtein127 | -
URIK7: dCTP uridine 5 phosphotransferase | dCTP + Uridine ⇌ dCDP + H+ + UMP | cytoplasm | 2.7.1.48 | COBRAProtein127 | -
CYTK2: cytidylate kinase (dCMP) | ATP + dCMP ⇌ ADP + dCDP | cytoplasm | 2.7.4.14 | COBRAProtein128 | -
NDPK7: nucleoside-diphosphate kinase (ATP:dCDP) | ATP + dCDP ⇌ ADP + dCTP | cytoplasm | 2.7.4.6 | COBRAProtein334 | -
NTPP3: Nucleoside triphosphate pyrophosphorylase (dctp) | dCTP + H2O → dCMP + H+ + Diphosphate | cytoplasm | 3.6.1.19 | COBRAProtein345 | -
DCK1: deoxycytidine kinase | ATP + Deoxycytidine ⇌ ADP + dCMP + H+ | cytoplasm | 2.7.1.74 | COBRAProtein127 | -
DCMPDA: dCMP deaminase | dCMP + H2O + H+ → dUMP + Ammonium | cytoplasm | 3.5.4.12 | COBRAProtein145 | -
TMDS: thymidylate synthase | dUMP + 5,10-Methylenetetrahydrofolate → 7,8-Dihydrofolate + dTMP | cytoplasm | 2.1.1.45 | COBRAProtein460 | -
URIDK2: uridylate kinase (dUMP) | ATP + dUMP → ADP + dUDP | cytoplasm | 2.7.4.9 | COBRAProtein487 | -
NDPK6: nucleoside-diphosphate kinase (ATP:dUDP) | ATP + dUDP ⇌ ADP + dUTP | cytoplasm | 2.7.4.6 | COBRAProtein334 | -
DUTPDP: dUTP diphosphatase | dUTP + H2O → dUMP + H+ + Diphosphate | cytoplasm | 3.6.1.23 | COBRAProtein169 or COBRAProtein168 | -
NTD1: 2'-Deoxyuridine 5'-monophosphate phosphohydrolase | dUMP + H2O → Deoxyuridine + Phosphate | cytoplasm | 3.1.3.5 | COBRAProtein541 | -
DURIK1: deoxyuridine kinase (ATP:Deoxyuridine) | ATP + Deoxyuridine → ADP + dUMP + H+ | cytoplasm | 2.7.1.21 | COBRAProtein166 | -
CYTDK8: dUTP cytidine 5 phosphotransferase | Cytidine + dUTP ⇌ CMP + dUDP + H+ | cytoplasm | 2.7.1.48 | COBRAProtein127 | -
URIK8: dUTP uridine 5 phosphotransferase | dUTP + Uridine ⇌ dUDP + H+ + UMP | cytoplasm | 2.7.1.48 | COBRAProtein127 | -
URIK9: dGTP uridine 5 phosphotransferase | dGTP + Uridine ⇌ dGDP + H+ + UMP | cytoplasm | 2.7.1.48 | COBRAProtein127 | -
NDPK5: nucleoside-diphosphate kinase (ATP:dGDP) | ATP + dGDP ⇌ ADP + dGTP | cytoplasm | 2.7.4.6 | COBRAProtein334 | -
CYTDK5: dGTP cytidine 5 phosphotransferase | Cytidine + dGTP ⇌ CMP + dGDP + H+ | cytoplasm | 2.7.1.48 | COBRAProtein127 | -
DGK1: ATP dGMP phosphotransferase | ATP + dGMP ⇌ ADP + dGDP | cytoplasm | 2.7.4.8 | COBRAProtein223 | -
NTD2: 5'-nucleotidase (UMP) | H2O + UMP → Phosphate + Uridine | cytoplasm | 3.1.3.5 | COBRAProtein541 | -
PYRNS1: pyrimidine nucleosidase (uridine) | H2O + Uridine → D-Ribose + Uracil | cytoplasm | 3.2.2.8 | COBRAProtein389 | -
NRNRH: N-ribosylnicotinamide ribohydrolase | H2O + N Ribosylnicotinamide ⇌ H+ + Nicotinamide + D-Ribose | cytoplasm | 3.2.2.1 | COBRAProtein387 or COBRAProtein389 or COBRAProtein387 | -
UPPRT: uracil phosphoribosyltransferase | 5-Phospho-alpha-D-ribose 1-diphosphate + Uracil → Diphosphate + UMP | cytoplasm | 2.4.2.9 | COBRAProtein484 or COBRAProtein485 | -
URIK1: uridine kinase (ATP:Uridine) | ATP + Uridine → ADP + H+ + UMP | cytoplasm | 2.7.1.48 | COBRAProtein127 | -
URIK2: uridine kinase (GTP:Uridine) | GTP + Uridine → GDP + H+ + UMP | cytoplasm | 2.7.1.48 | COBRAProtein127 | -
URIK3: uridine kinase (ITP:Uridine) | ITP + Uridine → H+ + IDP + UMP | cytoplasm | 2.7.1.48 | COBRAProtein127 | -
NDPK9: nucleoside-diphophate kinase (ATP:IDP) | ATP + IDP ⇌ ADP + ITP | cytoplasm | 2.7.4.6 | COBRAProtein334 | -
CYTDK3: cytidine kinase (ITP) | Cytidine + ITP → CMP + H+ + IDP | cytoplasm | 2.7.1.48 | COBRAProtein127 | -
NTPP9: Nucleoside triphosphate pyrophosphorylase (itp) | H2O + ITP → H+ + IMP + Diphosphate | cytoplasm | 3.6.1.19 | COBRAProtein345 | -
IMPC: IMP cyclohydrolase | H2O + IMP ⇌ 5-Formamido-1-(5-phospho-D-ribosyl)imidazole-4-carboxamide | cytoplasm | 3.5.4.10 | COBRAProtein50 | -
IMPD: IMP dehydrogenase | H2O + IMP + NAD+ → H+ + NADH + Xanthosine 5'-phosphate | cytoplasm | 1.1.1.205 | COBRAProtein258 or COBRAProtein284 | -
GMPS2: GMP synthase (glutamine-hydrolysing) | ATP + L-Glutamine + H2O + Xanthosine 5'-phosphate → AMP + L-Glutamate + GMP + 2 H+ + Diphosphate | cytoplasm | 6.3.5.2 | COBRAProtein260 or COBRAProtein36 or COBRAProtein35 or COBRAProtein259 | -
GMPR: GMP reductase | GMP + 2 H+ + NADPH → IMP + NADP+ + Ammonium | cytoplasm | 1.7.1.7 | COBRAProtein258 | -
NTD11: 5'-nucleotidase (IMP) | H2O + IMP → Inosine + Phosphate | cytoplasm | 3.1.3.5 | COBRAProtein541 | -
PNS3: purine nucleosidase (inosine) | H2O + Inosine → Hypoxanthine + D-Ribose | cytoplasm | 3.2.2.1 | COBRAProtein389 or COBRAProtein387 | -
PUNP5: purine-nucleoside phosphorylase (Inosine) | Inosine + Phosphate ⇌ Hypoxanthine + alpha-D-Ribose 1-phosphate | cytoplasm | 2.4.2.1 | COBRAProtein167 | -
PUNP1: purine-nucleoside phosphorylase (Adenosine) | Adenosine + Phosphate ⇌ Adenine + alpha-D-Ribose 1-phosphate | cytoplasm | 2.4.2.1 | COBRAProtein167 | -
ADD: adenine deaminase | Adenine + H2O + H+ → Hypoxanthine + Ammonium | cytoplasm | 3.5.4.2 | COBRAProtein37 | -
PUNP3: purine-nucleoside phosphorylase (Guanosine) | Guanosine + Phosphate ⇌ Guanine + alpha-D-Ribose 1-phosphate | cytoplasm | 2.4.2.1 | COBRAProtein167 | -
PUNP7: purine-nucleoside phosphorylase (Xanthosine) | Phosphate + Xanthosine ⇌ alpha-D-Ribose 1-phosphate + Xanthine | cytoplasm | 2.4.2.1 | COBRAProtein167 | -
XPPT: xanthine phosphoribosyltransferase | 5-Phospho-alpha-D-ribose 1-diphosphate + Xanthine → Diphosphate + Xanthosine 5'-phosphate | cytoplasm | 2.4.2.22 | COBRAProtein490 | -
NTD10: 5'-nucleotidase (XMP) | H2O + Xanthosine 5'-phosphate → Phosphate + Xanthosine | cytoplasm | 3.1.3.5 | COBRAProtein541 | -
PNS4: purine nucleosidase (xanthosine) | H2O + Xanthosine → D-Ribose + Xanthine | cytoplasm | 3.2.2.1 | COBRAProtein389 or COBRAProtein387 | -
NTD9: 5'-nucleotidase (GMP) | GMP + H2O → Guanosine + Phosphate | cytoplasm | 3.1.3.5 | COBRAProtein541 | -
PNS2: purine nucleosidase (guanosine) | Guanosine + H2O → Guanine + D-Ribose | cytoplasm | 3.2.2.1 | COBRAProtein389 or COBRAProtein387 or COBRAProtein388 | -
NTP10: nucleoside-triphosphatase (ITP) | H2O + ITP → H+ + IDP + Phosphate | cytoplasm | 3.6.1.15 | COBRAProtein582 | -
NTD3: 2'-Deoxycytidine 5'-monophosphate phosphohydrolase | dCMP + H2O → Deoxycytidine + Phosphate | cytoplasm | 3.1.3.5 | COBRAProtein541 | -
CYTDK7: dCTP cytidine 5 phosphotransferase | Cytidine + dCTP ⇌ CMP + dCDP + H+ | cytoplasm | 2.7.1.48 | COBRAProtein127 | -
CYTK1: cytidylate kinase (CMP) | ATP + CMP ⇌ ADP + CDP | cytoplasm | 2.7.4.14 | COBRAProtein128 | -
NDPK3: nucleoside-diphosphate kinase (ATP:CDP) | ATP + CDP ⇌ ADP + CTP | cytoplasm | 2.7.4.6 | COBRAProtein334 | -
NTPP4: Nucleoside triphosphate pyrophosphorylase (ctp) | CTP + H2O → CMP + H+ + Diphosphate | cytoplasm | 3.6.1.19 | COBRAProtein345 | -
RNTR3: ribonucleoside-triphosphate reductase (CTP) | CTP + Reduced thioredoxin → dCTP + H2O + Oxidized thioredoxin | cytoplasm | 1.17.4.2 | COBRAProtein432 or COBRAProtein94 | -
NTP5: nucleoside-triphosphatase (CTP) | CTP + H2O → CDP + H+ + Phosphate | cytoplasm | 3.6.1.15 | COBRAProtein582 | -
RNDR3: ribonucleoside-diphosphate reductase (CDP) | CDP + Reduced thioredoxin → dCDP + H2O + Oxidized thioredoxin | cytoplasm | 1.17.4.1 | COBRAProtein431 and COBRAProtein430 | -
DCMPDA2: dCMP deaminase (CMP) | CMP + H2O + H+ → Ammonium + UMP | cytoplasm | 3.5.4.12 | COBRAProtein145 | -
DHORTS: dihydroorotase | (S)-Dihydroorotate + H2O ⇌ N-Carbamoyl-L-aspartate + H+ | cytoplasm | 3.5.2.3 | COBRAProtein157 | -
DINSK: deoxyinosine kinase | ATP + Deoxyinosine → ADP + dIMP + H+ | cytoplasm | 2.7.1.76 | COBRAProtein130 or COBRAProtein129 | -
NTPP10: 2'-Deoxyinosine-5'-triphosphate pyrophosphohydrolase | DITP(4-) + H2O ⇌ dIMP + H+ + Diphosphate | cytoplasm | 3.6.1.19 | COBRAProtein160 | -
GTPDPK: GTP diphosphokinase | ATP + GTP → AMP + Guanosine 3'-diphosphate 5'-triphosphate + H+ | cytoplasm | 2.7.6.5 | COBRAProtein265 or COBRAProtein264 | -
GTPDPDP: guanosine 3'-diphosphate 5'-triphosphate 5'-phosphohydrolase | Guanosine 3'-diphosphate 5'-triphosphate + H2O → H+ + Phosphate + Guanosine 3',5'-bis(diphosphate) | cytoplasm | 3.6.1.40 | COBRAProtein391 or COBRAProtein173 | -
PPGPPDP: guanosine-3',5'-bis(diphosphate) 3'-diphosphatase | H2O + Guanosine 3',5'-bis(diphosphate) → GDP + Diphosphate | cytoplasm | 3.1.7.2 | COBRAProtein264 | -
NDPK1: nucleoside-diphosphate kinase (ATP:GDP) | ATP + GDP ⇌ ADP + GTP | cytoplasm | 2.7.4.6 | COBRAProtein334 | -
NDPK2: nucleoside-diphosphate kinase (ATP:UDP) | ATP + UDP ⇌ ADP + UTP | cytoplasm | 2.7.4.6 | COBRAProtein334 | -
CTPS1: CTP synthase (NH3) | ATP + Ammonium + UTP → ADP + CTP + 2 H+ + Phosphate | cytoplasm | 6.3.4.2 | COBRAProtein117 | -
CTPS2: CTP synthase (glutamine) | ATP + L-Glutamine + H2O + UTP → ADP + CTP + L-Glutamate + 2 H+ + Phosphate | cytoplasm | 6.3.4.2 | COBRAProtein117 | -
NTPP8: Nucleoside triphosphate pyrophosphorylase (utp) | H2O + UTP → H+ + Diphosphate + UMP | cytoplasm | 3.6.1.19 | COBRAProtein345 | -
RNTR4: ribonucleoside-triphosphate reductase (UTP) | Reduced thioredoxin + UTP → dUTP + H2O + Oxidized thioredoxin | cytoplasm | 1.17.4.2 | COBRAProtein432 or COBRAProtein94 | -
CYTDK9: UTP cytidine 5 phosphotransferase | Cytidine + UTP ⇌ CMP + H+ + UDP | cytoplasm | 2.7.1.48 | COBRAProtein127 | -
NTP3: GTP hydrolase | GTP + H2O → GDP + H+ + Phosphate | cytoplasm | 3.6.1.15 | COBRAProtein343 or COBRAProtein342 or COBRAProtein344 or COBRAProtein341 or COBRAProtein340 | -
NTPP11: Nucleoside triphosphate pyrophosphorylase (xtp) | H2O + XTP → H+ + Diphosphate + Xanthosine 5'-phosphate | cytoplasm | 3.6.1.19 | COBRAProtein160 | -
NTPP2: Nucleoside triphosphate pyrophosphorylase (gtp) | GTP + H2O → GMP + H+ + Diphosphate | cytoplasm | 3.6.1.19 | COBRAProtein345 | -
NTPP6: Nucleoside triphosphate pyrophosphorylase (atp) | ATP + H2O → AMP + H+ + Diphosphate | cytoplasm | 3.6.1.19 | COBRAProtein345 | -
OMPDC: orotidine-5'-phosphate decarboxylase | H+ + Orotidine 5'-phosphate → CO2 + UMP | cytoplasm | 4.1.1.23 | COBRAProtein346 | -
PRFGS: phosphoribosylformylglycinamidine synthase | ATP + N2-Formyl-N1-(5-phospho-D-ribosyl)glycinamide + L-Glutamine + H2O → ADP + 2-(Formamido)-N1-(5-phospho-D-ribosyl)acetamidine + L-Glutamate + H+ + Phosphate | cytoplasm | 6.3.5.3 | COBRAProtein400 and COBRAProtein399 and COBRAProtein398 | -
PRAIS: phosphoribosylaminoimidazole synthetase | ATP + 2-(Formamido)-N1-(5-phospho-D-ribosyl)acetamidine → ADP + 5-amino-1-(5-phospho-D-ribosyl)imidazole + H+ + Phosphate | cytoplasm | 6.3.3.1 | COBRAProtein396 | -
AIRC: phosphoribosylaminoimidazole carboxylase | 5-amino-1-(5-phospho-D-ribosyl)imidazole + CO2 → 5-amino-1-(5-phospho-D-ribosyl)imidazole-4-carboxylate + 2 H+ | cytoplasm | 4.1.1.21 | (COBRAProtein52 and COBRAProtein51) or (COBRAProtein53 and COBRAProtein51) | -
PRASCS: phosphoribosylaminoimidazolesuccinocarboxamide synthase | 5-amino-1-(5-phospho-D-ribosyl)imidazole-4-carboxylate + L-Aspartate + ATP ⇌ (S)-2-[5-Amino-1-(5-phospho-D-ribosyl)imidazole-4-carboxamido]succinate + ADP + H+ + Phosphate | cytoplasm | 6.3.2.6 | COBRAProtein397 | -
ADSL2: adenylosuccinate lyase | (S)-2-[5-Amino-1-(5-phospho-D-ribosyl)imidazole-4-carboxamido]succinate → 5-Amino-1-(5-Phospho-D-ribosyl)imidazole-4-carboxamide + Fumarate | cytoplasm | 4.3.2.2 | COBRAProtein43 | -
AIRC2: 5-amino-1-(5-phospho-D-ribosyl)imidazole:carbon-dioxide ligase (ADP-forming) | 5-amino-1-(5-phospho-D-ribosyl)imidazole + ATP + Bicarbonate → 5-phosphoribosyl-5-carboxyaminoimidazole + ADP + 2 H+ + Phosphate | cytoplasm | 6.3.4.18 | COBRAProtein52 | -
AIRC3: 5-carboxyamino-1-(5-phospho-D-ribosyl)imidazole carboxymutase | 5-phosphoribosyl-5-carboxyaminoimidazole → 5-amino-1-(5-phospho-D-ribosyl)imidazole-4-carboxylate | cytoplasm | 5.4.99.18 | COBRAProtein51 | -
RNDR1: ribonucleoside-diphosphate reductase (ADP) | ADP + Reduced thioredoxin → dADP + H2O + Oxidized thioredoxin | cytoplasm | 1.17.4.1 | COBRAProtein431 and COBRAProtein430 | -
RNDR2: ribonucleoside-diphosphate reductase (GDP) | GDP + Reduced thioredoxin → dGDP + H2O + Oxidized thioredoxin | cytoplasm | 1.17.4.1 | COBRAProtein431 and COBRAProtein430 | -
RNDR4: ribonucleoside-diphosphate reductase (UDP) | Reduced thioredoxin + UDP → dUDP + H2O + Oxidized thioredoxin | cytoplasm | 1.17.4.1 | COBRAProtein431 and COBRAProtein430 | -
RNTR1: ribonucleoside-triphosphate reductase (ATP) | ATP + Reduced thioredoxin → dATP + H2O + Oxidized thioredoxin | cytoplasm | 1.17.4.2 | COBRAProtein432 or COBRAProtein94 | -
RNTR2: ribonucleoside-triphosphate reductase (GTP) | GTP + Reduced thioredoxin → dGTP + H2O + Oxidized thioredoxin | cytoplasm | 1.17.4.2 | COBRAProtein432 or COBRAProtein94 | -
NTD4: 5'-nucleotidase (CMP) | CMP + H2O → Cytidine + Phosphate | cytoplasm | 3.1.3.5 | COBRAProtein541 | -
CYTDK1: cytidine kinase (ATP) | ATP + Cytidine → ADP + CMP + H+ | cytoplasm | 2.7.1.48 | COBRAProtein127 | -
CYTDK2: cytidine kinase (GTP) | Cytidine + GTP → CMP + GDP + H+ | cytoplasm | 2.7.1.48 | COBRAProtein127 | -
NTD7: 5'-nucleotidase (AMP) | AMP + H2O → Adenosine + Phosphate | cytoplasm | 3.1.3.5 | COBRAProtein541 | -
ADA: Adenosine deaminase | Adenosine + H2O + H+ → Inosine + Ammonium | cytoplasm | 3.5.4.4 | COBRAProtein33 | -
PNS1: purine nucleosidase (adenosine) | Adenosine + H2O → Adenine + D-Ribose | cytoplasm | 3.2.2.1 | COBRAProtein389 or COBRAProtein387 or COBRAProtein388 | -
CBPS2: carbamoyl-phosphate synthase | 2 ATP + Bicarbonate + Ammonium → 2 ADP + Carbamoyl phosphate + 2 H+ + Phosphate | cytoplasm | 6.3.5.5 | COBRAProtein96 and COBRAProtein97 | -
DHORD: Dihydoorotic acid dehydrogenase | (S)-Dihydroorotate + O2 → Hydrogen peroxide + Orotate | cytoplasm | 1.3.3.1 | COBRAProtein156 | - Closed in the default model.
GDPDPK: GDP diphosphokinase | ATP + GDP → AMP + H+ + Guanosine 3',5'-bis(diphosphate) | cytoplasm | 2.7.6.5 | COBRAProtein264 | -
DGNSK: deoxyguanosine kinase | ATP + Deoxyguanosine → ADP + dGMP + H+ | cytoplasm | 2.7.1.77 | COBRAProtein130 or COBRAProtein129 | -
NTD8: 2'-Deoxyguanosine 5'-monophosphate phosphohydrolase | dGMP + H2O → Deoxyguanosine + Phosphate | cytoplasm | 3.1.3.5 | COBRAProtein541 | -
NDPK10: ATP:nucleoside-diphosphate phosphatransferase | ATP + DIDP; 2'-deoxyinosine-5'-diphosphate(3-) → ADP + DITP(4-) | cytoplasm | 2.7.4.6 | COBRAProtein334 | -
NTP11: nucleoside-triphosphatase (dITP) | DITP(4-) + H2O → DIDP; 2'-deoxyinosine-5'-diphosphate(3-) + H+ + Phosphate | cytoplasm | 3.6.1.15 | COBRAProtein582 | -

Genes: COBRAProtein33, COBRAProtein37, COBRAProtein38, COBRAProtein42, COBRAProtein43, COBRAProtein44, COBRAProtein52, COBRAProtein51, COBRAProtein53, COBRAProtein96, COBRAProtein97, COBRAProtein98, COBRAProtein99, COBRAProtein117, COBRAProtein127, COBRAProtein128, COBRAProtein130, COBRAProtein129, COBRAProtein145, COBRAProtein156, COBRAProtein157, COBRAProtein165, COBRAProtein166, COBRAProtein167, COBRAProtein169, COBRAProtein168, COBRAProtein223, COBRAProtein248, COBRAProtein258, COBRAProtein260, COBRAProtein36, COBRAProtein35, COBRAProtein259, COBRAProtein265, COBRAProtein264, COBRAProtein266, COBRAProtein50, COBRAProtein284, COBRAProtein334, COBRAProtein343, COBRAProtein342, COBRAProtein344, COBRAProtein341, COBRAProtein340, COBRAProtein160, COBRAProtein345, COBRAProtein346, COBRAProtein347, COBRAProtein389, COBRAProtein387, COBRAProtein388, COBRAProtein395, COBRAProtein396, COBRAProtein397, COBRAProtein400, COBRAProtein399, COBRAProtein398, COBRAProtein431, COBRAProtein430, COBRAProtein432, COBRAProtein94, COBRAProtein460, COBRAProtein484, COBRAProtein485, COBRAProtein487, COBRAProtein490, COBRAProtein541, COBRAProtein391, COBRAProtein173, COBRAProtein582